Tax1bp1: innate immunity interactions
Curated in InnateDB. Organism: Mus musculus.

Tax1bp1 interacts with Itch (physical association). coimmunoprecipitation, embryonic fibroblast cell line, PMID 18246070; anti bait coimmunoprecipitation, Embryonic fibroblast, PMID 21765415; affinity chromatography technology, PMID 21765415
Tax1bp1 interacts with Tnfaip3 (physical association). anti tag coimmunoprecipitation, fibroblast, embryonic fibroblast cell line, PMID 20185725; affinity chromatography technology, PMID 20185725; anti bait coimmunoprecipitation, Embryonic fibroblast, PMID 21765415; affinity chromatography technology, PMID 21765415
Tax1bp1 interacts with Traf2 (physical association). coimmunoprecipitation, fibroblast, embryonic fibroblast cell line, PMID 20185725; affinity chromatography technology, PMID 20185725; affinity chromatography technology, PMID 21765415
Tax1bp1 interacts with Traf6 (physical association). coimmunoprecipitation, fibroblast, embryonic fibroblast cell line, PMID 20185725; affinity chromatography technology, PMID 20185725; affinity chromatography technology, PMID 18239685; affinity chromatography technology, PMID 21765415
Ube2n interacts with Tax1bp1 (physical association). coimmunoprecipitation, fibroblast, embryonic fibroblast cell line, PMID 20185725; affinity chromatography technology, PMID 20185725